MNXR161552: Phospholipid: diacylglycerol acyltransferase (18:2(9Z,12Z)/20:5(5Z,8Z,11Z,14Z,17Z)/18:2(9Z,12Z))

Reaction: 1,2-Diacyl-sn-glycerol(18:2(9Z,12Z)/20:5(5Z,8Z,11Z,14Z,17Z)) + Phosphatidylcholine(18:2(9Z,12Z)/18:2(9Z,12Z)) = 1-18:2(9Z,12Z)-2-lysophosphatidylcholine + Triacylglycerol (18:2(9Z,12Z)/20:5(5Z,8Z,11Z,14Z,17Z)/18:2(9Z,12Z))
Not balanced or not checked.
Compounds:
- 1,2-Diacyl-sn-glycerol(18:2(9Z,12Z)/20:5(5Z,8Z,11Z,14Z,17Z)) (MNXM1091559; biggM:12dgr182n6205n3)
- Phosphatidylcholine(18:2(9Z,12Z)/18:2(9Z,12Z)) (MNXM1093777; biggM:pc182_9_12)
- 1-18:2(9Z,12Z)-2-lysophosphatidylcholine (MNXM1091653; biggM:1agpc182)
- Triacylglycerol (18:2(9Z,12Z)/20:5(5Z,8Z,11Z,14Z,17Z)/18:2(9Z,12Z)) (MNXM1094223; biggM:tag182n6205n3182n6)

The same reaction in each source database:
- BiGG PLDAGAT_LNA_EPA_LNA_PC_5_c (Phospholipid: diacylglycerol acyltransferase (18:2(9Z,12Z)/20:5(5Z,8Z,11Z,14Z,17Z)/18:2(9Z,12Z))): 1-18:2(9Z,12Z)-2-lysophosphatidylcholine + Triacylglycerol (18:2(9Z,12Z)/20:5(5Z,8Z,11Z,14Z,17Z)/18:2(9Z,12Z)) = Phosphatidylcholine(18:2(9Z,12Z)/18:2(9Z,12Z)) + 1,2-Diacyl-sn-glycerol(18:2(9Z,12Z)/20:5(5Z,8Z,11Z,14Z,17Z))
